Relations of Homo sapiens ISL2 in Comparative Toxicogenomics Database, through Pathway Commons
Gene-to-gene relations here were derived automatically, often by joining two papers through a shared chemical. They need not mean that one gene acts on the other.

ISL2 has its expression controlled by NOG [PMID 27188386].
ISL2 is affected by (-)-epigallocatechin 3-gallate [PMID 22079256]; 2,3,7,8-tetrachlorodibenzodioxine [PMID 29704546]; 3,3',5,5'-tetrabromobisphenol A [PMID 33476716]; Arsenic Trioxide [PMID 24356939]; CGP 52608 [PMID 28238834]; CH-223191 [PMID 29704546]; FR900359 [PMID 37730182]; N(alpha)-methyl-L-tryptophan [PMID 31054353]; N-methyl-4-phenylpyridinium [PMID 24810058]; S-(1,2-dichlorovinyl)-L-cysteine [PMID 33725128]; Silver [PMID 26014281, 26551752]; Zinc deficiency [PMID 18593933]; amosite asbestos [PMID 29626692]; benzo[a]pyrene [PMID 24356939, 27901495]; cisplatin [PMID 27594783]; copper(II) sulfate [PMID 19549813]; crocidolite asbestos [PMID 29626692]; cyclophosphamide [PMID 24356939]; cyclosporin A [PMID 25562108]; dicrotophos [PMID 28302478]; dorsomorphin [PMID 27188386]; hexachlorocyclohexane [PMID 24356939]; mercury dibromide [PMID 27188386]; methylmercury chloride [PMID 28001369]; naphthoquinone [PMID 23811387].
ISL2 is affected by ochratoxin A [PMID 24356939]; p-chloromercuribenzoic acid [PMID 27188386]; phenylmercury acetate [PMID 26272509, 27188386]; potassium chromate [PMID 22079256]; rotenone [PMID 29955902]; sunitinib [PMID 31533062]; urethane [PMID 28818685]; valproic acid [PMID 28001369].
ISL2 is in a complex with RORA.